ARAP1 (ArfGAP with RhoGAP domain, ankyrin repeat and PH domain 1)
Signalling relations curated in SPIKE. Organism: Homo sapiens.

Interacts with: ARIH2 (IP) [PMID 16169070]; FGFR3 (IP) [PMID 16169070]; XRCC6 (IP) [PMID 16169070]; ARPC3 (IP) [PMID 16169070]; TNFRSF10A (Y2H) [PMID 18165900]; TNFRSF10B (IP) [PMID 18165900]